Pathway figure: Diagramatic representation of the possible molecular mechanism of CXXC4-mediated tamoxifen resistance
Paper: Downregulation of CXXC Finger Protein 4 Leads to a Tamoxifen-resistant Phenotype in Breast Cancer Cells Through Activation of the Wnt/β-catenin Pathway. Yijie Fu, et al. Transl Oncol. 2020 Feb;13(2):423-440. PMC6948370, F11
Candidate Homo sapiens genes, from OCR of the figure and alias matching: CXXC4, GSK3B, APC, CTNNB1, CCND1, CDK6, CDK4, LRP6, LRP5

Caption: Diagramatic representation of the possible molecular mechanism of CXXC4-mediated tamoxifen resistance. In resistant cells, downregulation of CXXC4 elevates the expression levels of cyclinD1 and c-myc by activating the Wnt/β-catenin signaling, accelerates cell cycle transition, and finally leads to tamoxifen resistance. XAV939 partially restores the sensitivity of resistant cells to tamoxifen through inhibition of the Wnt/β-catenin signaling.
